# NDUFA4
Organism: Homo sapiens
Identifier: O00483
Protein name: Cytochrome c oxidase subunit FA4

Regulation collected from pathway and interaction resources:
- CREB1 (Cyclic AMP-responsive element-binding protein 1) represses transcription of NDUFA4 [TFactS; PMID 14973073]
- hsa-miR-210-3p targets the mRNA of NDUFA4 [miRTarBase; PMID 23028679, 23492775]
- hsa-miR-147a targets the mRNA of NDUFA4 [miRTarBase; PMID 23028679]
- hsa-miR-7-5p targets the mRNA of NDUFA4 [miRTarBase; PMID 28325285]

Intercellular roles and location: intracellular, transmembrane, transmembrane predicted